Caption: Hypothetical LYar and LYas cells. From the data obtained, we have constructed a hypothetical model for the genes involved in apoptosis regulation. (Upper) LYar cells, which have previously been shown to have elevated GSH (C) (), expressed message for CD53 and fructose-1,6-bisphosphatase that was not detected in the LYas cells. Both of these genes can combine to maintain elevated intracellular pools of GSH by enhancing the transport of GSH precursors into the cell (A) and keeping GSH in its reduced form by generating NADPH by enhanced gluconeogenesis and pentose phosphate pathway activity (B). GSSG, oxidized GSH; GxR, glutathione reductase. (Lower) In contrast, LYas cells trigger apoptosis in response to radiation by means of initiating transcription of proteins that adversely affect mitochondrial function. Radiation-induced increases in VDAC-1 and UCP-2 (A) uncouple mitochondrial electron transport and dissipate mitochondrial membrane potential (Ψ) (B), thus activating the release of apoptogenic factors. This leads to the activation of catabolic enzymes (primarily caspases), which complete the cell death process (C). AIF, apoptosis-initiating factor; Cyt c, cytochrome c.
Paper: Gene microarray identification of redox and mitochondrial elements that control resistance or sensitivity to apoptosis. D. W. Voehringer, et al. Proc Natl Acad Sci U S A. 2000 Mar 14;97(6):2680-2685. PMC15989, F4
Pathway figure: Hypothetical LYar and LYas cells
